UDPglucose:1,4-beta-D-glucan 4-beta-D-glucosyltransferase
KEGG reaction R02889

## Equation
UDP-glucose + Cellulose <=> UDP + Cellulose

## Compounds
  UDP (C00015, C9H14N2O12P2)
  UDP-glucose (C00029, C15H24N2O17P2)
  Cellulose (C00760, (C6H10O5)n)

## Substrate-product pairs
  UDP / UDP-glucose (RC00005)

## Pathways
  Starch and sucrose metabolism (map00500)
  Metabolic pathways (map01100)

## Enzymes
  cellulose synthase (UDP-forming) (EC 2.4.1.12)

## Orthologs
  cellulose synthase (UDP-forming) (bcsA, K00694): E. coli bcsA

## Comment
  Same as: R06023

## Cross-references
  RHEA: 19932
